Compound: Enzyme N6-(lipoyl)lysine
KEGG compound C15972
Also called: Lipoamide-E; [E2 protein]-N6-lipoyl-L-lysine; [Lipoyl-carrier protein E2]-N6-lipoyl-L-lysine

Properties
* Formula: C8H14NOS2R

Reactions
* Pyruvate + Enzyme N6-(lipoyl)lysine <=> [Dihydrolipoyllysine-residue acetyltransferase] S-acetyldihydrolipoyllysine + CO2 (R01699, EC 1.2.4.1)
* 2-Oxoglutarate + Enzyme N6-(lipoyl)lysine <=> [Dihydrolipoyllysine-residue succinyltransferase] S-succinyldihydrolipoyllysine + CO2 (R01700, EC 1.2.4.2)
* 3-Methyl-2-oxobutanoic acid + Enzyme N6-(lipoyl)lysine <=> [Dihydrolipoyllysine-residue (2-methylpropanoyl)transferase] S-(2-methylpropanoyl)dihydrolipoyllysine + CO2 (R01701, EC 1.2.4.4)
* 4-Methyl-2-oxopentanoate + Enzyme N6-(lipoyl)lysine <=> [Dihydrolipoyllysine-residue (2-methylpropanoyl)transferase] S-(3-methylbutanoyl)dihydrolipoyllysine + CO2 (R01702, EC 1.2.4.4)
* 2-Oxoadipate + Enzyme N6-(lipoyl)lysine <=> [Dihydrolipoyllysine-residue succinyltransferase] S-glutaryldihydrolipoyllysine + CO2 (R01940, EC 1.2.4.-)
* 2-(alpha-Hydroxyethyl)thiamine diphosphate + Enzyme N6-(lipoyl)lysine <=> [Dihydrolipoyllysine-residue acetyltransferase] S-acetyldihydrolipoyllysine + Thiamin diphosphate (R03270, EC 1.2.4.1)
* 3-Carboxy-1-hydroxypropyl-ThPP + Enzyme N6-(lipoyl)lysine <=> [Dihydrolipoyllysine-residue succinyltransferase] S-succinyldihydrolipoyllysine + Thiamin diphosphate (R03316, EC 1.2.4.2)
* (S)-3-Methyl-2-oxopentanoic acid + Enzyme N6-(lipoyl)lysine <=> [Dihydrolipoyllysine-residue (2-methylpropanoyl)transferase] S-(2-methylbutanoyl)dihydrolipoyllysine + CO2 (R04225, EC 1.2.4.4)
* 2-Methyl-1-hydroxypropyl-ThPP + Enzyme N6-(lipoyl)lysine <=> [Dihydrolipoyllysine-residue (2-methylpropanoyl)transferase] S-(2-methylpropanoyl)dihydrolipoyllysine + Thiamin diphosphate (R07600, EC 1.2.4.4)
* 3-Methyl-1-hydroxybutyl-ThPP + Enzyme N6-(lipoyl)lysine <=> [Dihydrolipoyllysine-residue (2-methylpropanoyl)transferase] S-(3-methylbutanoyl)dihydrolipoyllysine + Thiamin diphosphate (R07602, EC 1.2.4.4)
* 2-Methyl-1-hydroxybutyl-ThPP + Enzyme N6-(lipoyl)lysine <=> [Dihydrolipoyllysine-residue (2-methylpropanoyl)transferase] S-(2-methylbutanoyl)dihydrolipoyllysine + Thiamin diphosphate (R07604, EC 1.2.4.4)
* Enzyme N6-(dihydrolipoyl)lysine + NAD+ <=> Enzyme N6-(lipoyl)lysine + NADH + H+ (R07618, EC 1.8.1.4)
* 2-(alpha-Hydroxypropyl)thiamine diphosphate + Enzyme N6-(lipoyl)lysine <=> Enzyme N6-(S-propyldihydrolipoyl)lysine + Thiamin diphosphate (R10997, EC 1.2.4.4)
* Lipoylprotein + Lipoyl-carrier protein E2 <=> Glycine cleavage system H + Enzyme N6-(lipoyl)lysine (R12426, EC 2.3.1.200)
* Dihydrolipoyl-AMP + Lipoyl-carrier protein E2 <=> Enzyme N6-(lipoyl)lysine + AMP + 2 H+ (R12435)
* ATP + (R)-Lipoate + Lipoyl-carrier protein E2 <=> Enzyme N6-(lipoyl)lysine + AMP + Diphosphate (R12449, EC 6.3.1.20)
* Lipoyl-AMP + Lipoyl-carrier protein E2 <=> Enzyme N6-(lipoyl)lysine + AMP (R12450)
* Enzyme N6-(dihydrolipoyl)lysine + ROOH <=> Enzyme N6-(lipoyl)lysine + H2O + ROH (R12603, EC 1.11.1.28)
* 4-Carboxy-1-hydroxybutyryl-ThPP + Enzyme N6-(lipoyl)lysine <=> [Dihydrolipoyllysine-residue succinyltransferase] S-glutaryldihydrolipoyllysine + Thiamin diphosphate (R13167, EC 1.2.4.-)
* Enzyme N6-(lipoyl)lysine + NAD+ + H2O <=> [Lipoyl-carrier protein]-L-lysine + 2''-O-Lipoyl-ADP-D-ribose + Nicotinamide (R13186, EC 2.3.1.313)
* D-Xylulose 5-phosphate + Acyl-carrier protein + Enzyme N6-(lipoyl)lysine <=> D-Glyceraldehyde 3-phosphate + Glycolyl-[acp] + [Protein]-N6-[(R)-dihydrolipoyl]-L-lysine (R13512, EC 2.3.1.330)
* D-Xylulose 5-phosphate + Enzyme N6-(lipoyl)lysine <=> D-Glyceraldehyde 3-phosphate + [Lipoyl-carrier protein]-N6-[glycolyl-(R)-dihydrolipoyl]-L-lysine (R13513, EC 2.3.1.330)

Pathways
* Glycolysis / Gluconeogenesis (map00010)
* Citrate cycle (TCA cycle) (map00020)
* Valine, leucine and isoleucine degradation (map00280)
* Lysine degradation (map00310)
* Pyruvate metabolism (map00620)
* Propanoate metabolism (map00640)
* Lipoic acid metabolism (map00785)
* Metabolic pathways (map01100)
* Biosynthesis of cofactors (map01240)

Modules
* Citrate cycle (TCA cycle, Krebs cycle) (M00009)
* Citrate cycle, second carbon oxidation, 2-oxoglutarate => oxaloacetate (M00011)
* Lysine degradation, lysine => saccharopine => acetoacetyl-CoA (M00032)
* Leucine degradation, leucine => acetoacetate + acetyl-CoA (M00036)
* Pyruvate oxidation, pyruvate => acetyl-CoA (M00307)

Networks
* Valine, leucine and isoleucine degradation (nt06024)
* Citrate cycle and pyruvate metabolism (nt06031)
* Lipoic acid metabolism (nt06032)
* Lysine degradation (nt06036)

Comment
* Generic compound in reaction hierarchy
* The oxidized lipoyllysine residue in EC 2.3.1.12, dihydrolipoyllysine-residue acetyltransferase ( EC 2.3.1.61, dihydrolipoyllysine-residue succinyltransferase or EC 2.3.1.168, dihydrolipoyllysine-residue (2-methylpropanoyl)transferase ).

Cross-references
* PubChem: 47205285
* ChEBI: 80218
